Organism: Homo sapiens
Source: CORUM
Cell line: HEK293 cells
Purification: coimmunoprecipitation; fluorescent resonance energy transfer
Reference: PMID 18981475

Subunits (3):
- LRP6 (LDL receptor related protein 6): Low-density lipoprotein receptor-related protein 6
- PTH (parathyroid hormone): Parathyroid hormone
- PTH1R (parathyroid hormone 1 receptor): Parathyroid hormone/parathyroid hormone-related peptide receptor

Complex: LRP6-PTH-PTH1R complex
The authors found that PTH activates beta-catenin signaling in osteoblasts both in vitro and in vivo by sharing of a coreceptor with Wnt; however, PTH signal acts in a distinct manner from that of the canonical Wnt signaling pathway in that LRP6 forms a complex with PTH and PTH1R. The ternary complex promoted phosphorylation of LRP6, which recruits axin from the cytoplasma, and induces beta-catenin stabilization.
Functions: plasma membrane; cell surface receptor signaling pathway; G protein-coupled receptor signaling pathway; canonical Wnt signaling pathway
Drugs: Binding of parathyroid hormone (PTH) to its receptor PTH1R induced association of LRP6, a coreceptor of Wnt, with PTH1R (PMID: 18981475).
